XMP biosynthesis via salvage pathway in Staphylococcus carnosus (strain TM300)

Class: Purine metabolism

Sub-pathway: XMP from xanthine
Step 1 of 1: Xanthine phosphoribosyltransferase, gene xpt (Sca_0047), UniProt B9DM01, EC 2.4.2.22
  XMP + diphosphate = xanthine + 5-phospho-alpha-D-ribose 1-diphosphate [RHEA:10800]
  Location: Cytoplasm
  Function: Converts the preformed base xanthine, a product of nucleic acid breakdown, to xanthosine 5'-monophosphate (XMP), so it can be reused for RNA or DNA synthesis.
  Evidence for the pathway: by sequence model
